EC 1.1.5.5: alcohol dehydrogenase (quinone) (BRENDA) (part 1 of 4)
Reaction: ethanol + ubiquinone = acetaldehyde + ubiquinol
Class: Oxidoreductases > Acting on the CH-OH group of donors > With a quinone or similar compound as acceptor
Synonyms: ADD, ADH, ADH I, ADH IIB, ADH IIG, ADH-1, ADH-GS, ADH-IIB, ADH-IIG, AdhA, ADHI, ADHIIB, ADHIIG, alcohol dehydrogenase, bacterial methanol dehydrogenase, BDH, BOH, calcium-containing quinoprotein methanol dehydrogenase, EC 1.1.99.8, exaA, ExaA2, ExaA3, formaldehyde-oxidizing enzyme, GLDH, glycerol dehydrogenase, LEMA_P002680.1, lupanine hydroxylase (PQQ/heme c), MDH, MDH-PQQ, MEDH, MEDH-PD, membrane quinohaemoprotein alcohol dehydrogenase, membrane-bound alcohol dehydrogenase, methanol dehydrogenase, More, NAD+-independent, PQQ-containing alcohol dehydrogenase, PedE, PedH, PEGDH, polyethyleneglycol dehydrogenase, polypropylene glycol dehydrogenase, polypropyleneglycol dehydrogenase, polyvinylalcohol dehydrogenase, PPG-DH, PPGDH, PQQ ADH, PQQ alcohol dehydrogenase, PQQ dependent alcohol dehydrogenase, PQQ methanol dehydrogenase, PQQ-ADH, PQQ-alcohol dehydrogenase, PQQ-containing methanol dehydrogenase, PQQ-dependent ADH, PQQ-dependent alcohol dehydrogenase, PQQ-dependent alcohol oxidase, PQQ-dependent ethanol dehydrogenase, PQQ-dependent quinoprotein ethanol dehydrogenase, PQQ-linked alcohol dehydrogenase, PQQ–alcohol dehydrogenase, PVADH, pyrrolo-quinoline quinone-dependent alcohol dehydrogenase, pyrroloquinoline quinone (PQQ)-dependent alcohol dehydrogenase, pyrroloquinoline quinone -dependent quinoprotein ethanol dehydrogenase, pyrroloquinoline quinone dependent ADH, pyrroloquinoline quinone dependent alcohol dehydrogenase, pyrroloquinoline quinone methanol dehydrogenase, pyrroloquinoline quinone-dependent alcohol dehydrogenase, pyrroloquinoline quinone-dependent quinoprotein alcohol dehydrogenase, pyrroloquinoline quinone-dependent quinoprotein methanol dehydrogenase, pyrroloquinoline quinone–alcohol dehydrogenase, pyrroquinoline quinone-dependent alcohol dehydrogenase, Q-bound ADH, QADH, QEDH, QH-ADH, quinocytochrome alcohol dehydrogenase GS, quinocytochrome alcohol dehydrogenase IIB, quinohaemoprotein alcohol dehydrogenase, quinohemoprotein (type II) alcohol dehydrogenase, quinohemoprotein alcohol dehydrogenase, quinohemoprotein dehydrogenase, quinohemoprotein ethanol dehydrogenase, quinohemoprotein-cytochrome c complex alcohol dehydrogenase, quinone dependent alcohol dehydrogenase, quinone-dependent alcohol dehydrogenase, quinoprotein ADH, quinoprotein alcohol dehydrogenase, quinoprotein dehydrogenase, quinoprotein ethanol dehydrogenase, quinoprotein MDG, quinoprotein methanol dehydrogenase, tetrahydrofurfuryl alcohol dehydrogenase, THFA-DH, THFADH, type I ADH (PQQ), type II ADH, type II ADH (PQQ/heme c), type II quinohemoprotein alcohol dehydrogenase, type III ADH (PQQ/heme c /3 hemes c), vanillyl alcohol dehydrogenase, YogA
MetaCyc pathways: long chain fatty acid ester synthesis (engineered)

Protein in Pseudomonas putida: studied in [Takeda 2013, Takeda 2014]; pedH (Q88JH0) [Wehrmann 2020]
Substrates and products in Pseudomonas putida: 1,2-propanediol + 2,6-dichlorophenolindophenol <=> ? + reduced 2,6-dichlorophenolindophenol (9.1% activity compared to 1-propanol) [Takeda 2013]; 1,3-propanediol + 2,6-dichlorophenolindophenol <=> ? + reduced 2,6-dichlorophenolindophenol (12.2% activity compared to 1-propanol) [Takeda 2013]; 1,4-butanediol + 2,6-dichlorophenolindophenol <=> ? + reduced 2,6-dichlorophenolindophenol (16.2% activity compared to 1-propanol) [Takeda 2013]; 1-butanol + 2,6-dichlorophenolindophenol <=> butyraldehyde + reduced 2,6-dichlorophenolindophenol (82% activity compared to 1-propanol) [Takeda 2013]; 1-heptanol + 2,6-dichlorophenolindophenol <=> heptanal + reduced 2,6-dichlorophenolindophenol (44.1% activity compared to 1-propanol) [Takeda 2013]; 1-hexanol + 2,6-dichlorophenolindophenol <=> hexanal + reduced 2,6-dichlorophenolindophenol (62.2% activity compared to 1-propanol) [Takeda 2013]; 1-pentanol + 2,6-dichlorophenolindophenol <=> pentanaldehyde + reduced 2,6-dichlorophenolindophenol (85.5% activity compared to 1-propanol) [Takeda 2013]; 1-propanol + 2,6-dichlorophenolindophenol <=> propionaldehyde + reduced 2,6-dichlorophenolindophenol [Takeda 2013]; 1-propanol + phenazine methosulfate <=> propionaldehyde + reduced phenazine methosulfate (100% activity) [Takeda 2013]; 2,3-butanediol + 2,6-dichlorophenolindophenol <=> ? + reduced 2,6-dichlorophenolindophenol (4.1% activity compared to 1-propanol) [Takeda 2013]; 2-(S)-butanol + 2,6-dichlorophenolindophenol <=> ? + reduced 2,6-dichlorophenolindophenol (43.3% activity compared to 1-propanol) [Takeda 2013]; 2-propanol + 2,6-dichlorophenolindophenol <=> ? + reduced 2,6-dichlorophenolindophenol (31.9% activity compared to 1-propanol) [Takeda 2013]; acetaldehyde + reduced 2,6-dichlorophenolindophenol <=> ethanol + 2,6-dichlorophenolindophenol [Takeda 2013]; acetaldehyde + reduced phenazine methosulfate <=> ethanol + phenazine methosulfate (55.6% activity compared to 1-propanol) [Takeda 2013]; benzyl alcohol + 2,6-dichlorophenolindophenol <=> benzaldehyde + reduced 2,6-dichlorophenolindophenol (3.9% activity compared to 1-propanol) [Takeda 2013]; butyraldehyde + reduced 2,6-dichlorophenolindophenol <=> 1-butanol + 2,6-dichlorophenolindophenol (32.1% activity compared to 1-propanol) [Takeda 2013]; cyclohexanol + 2,6-dichlorophenolindophenol <=> ? + reduced 2,6-dichlorophenolindophenol (5.5% activity compared to 1-propanol) [Takeda 2013]; ethanol + 2,6-dichlorophenolindophenol <=> acetaldehyde + reduced 2,6-dichlorophenolindophenol [Takeda 2013]
Substrates and products in Pseudomonas putida: ethanol + phenazine methosulfate <=> acetaldehyde + reduced phenazine methosulfate (88.9% activity compared to 1-propanol) [Takeda 2013]; methanol + phenazine methosulfate <=> formaldehyde + reduced phenazine methosulfate (6.3% activity compared to 1-propanol) [Takeda 2013]; propionaldehyde + reduced 2,6-dichlorophenolindophenol <=> 1-propanol + 2,6-dichlorophenolindophenol [Takeda 2013]; propionaldehyde + reduced phenazine methosulfate <=> 1-propanol + phenazine methosulfate (54.5% activity compared to 1-propanol) [Takeda 2013]; 1-propanol + 2,6-dichlorophenolindophenol -> propionaldehyde + reduced 2,6-dichlorophenolindophenol [Takeda 2014]; ethanol + 2,6-dichlorophenolindophenol -> acetaldehyde + reduced 2,6-dichlorophenolindophenol [Takeda 2014]; 5-(hydroxymethyl)furfural + phenazine methosulfate -> ? + reduced phenazine methosulfate [Wehrmann 2020]; 5-(hydroxymethyl)furoic acid + phenazine methosulfate -> ? + reduced phenazine methosulfate (wild-type enzyme shows no activity, mutant enzymes F412V/W561A, F412I/W561Q and F412I/W561S are active) [Wehrmann 2020]; 5-formylfurfural + phenazine methosulfate -> ? + reduced phenazine methosulfate [Wehrmann 2020]; ethanol + phenazine methosulfate -> acetaldehyde + reduced phenazine methosulfate [Wehrmann 2020]
Cofactors in Pseudomonas putida: pyrroloquinoline quinone (pyrroloquinoline quinone-dependent dehydrogenase, pyrroloquinoline quinone is coordinated by Q87, I135, R137, S181, R350, L413, N417, W418, and W493. The side chains of W263 and the vicinal disulfide bond between C131 and C132 provide additional stacking interactions) [Wehrmann 2020]
Metals and ions in Pseudomonas putida: Ca2+ (required) [Takeda 2013]
Activators (+) in Pseudomonas putida: ammonia [Takeda 2014]; Butylamine [Takeda 2014]; Dimethylamine [Takeda 2014]; dipropylamine [Takeda 2014]; ethylamine [Takeda 2014]; heptylamine [Takeda 2014]; Hexylamine (second best activating amine) [Takeda 2014]; Isobutylamine [Takeda 2014]; methylamine [Takeda 2014]; octylamine [Takeda 2014]; pentylamine (best activating amine) [Takeda 2014]; Propylamine [Takeda 2014]; tert-Butylamine [Takeda 2014]; triethylamine [Takeda 2014]; trimethylamine [Takeda 2014]; tripropylamine [Takeda 2014]
KM in Pseudomonas putida: 0.21 mM for ethanol (at pH 9.0 and 25°C) [Takeda 2013]; 0.43 mM for 1-propanol (at pH 9.0 and 25°C) [Takeda 2013]; 2.4 mM for propionaldehyde (at pH 9.0 and 25°C) [Takeda 2013]; 5.8 mM for acetaldehyde (at pH 9.0 and 25°C) [Takeda 2013]; 0.14 mM for ethanol (in the presence of pentylamine, at pH 9.0 and 25°C) [Takeda 2014]; 0.21 mM for ethanol (in the presence of ethylamine, at pH 9.0 and 25°C) [Takeda 2014]; 0.35 mM for 1-propanol (in the presence of pentylamine, at pH 9.0 and 25°C) [Takeda 2014]; 0.43 mM for 1-propanol (in the presence of ethylamine, at pH 9.0 and 25°C) [Takeda 2014]; 0.016 mM for ethanol (wild-type enzyme, pH and temperature not specified in the publication) [Wehrmann 2020]; 2.3 mM for 5-formylfurfural (mutant enzyme F412V/W561A, pH and temperature not specified in the publication) [Wehrmann 2020]; 8.4 mM for ethanol (mutant enzyme F412V/W561A, pH and temperature not specified in the publication) [Wehrmann 2020]; 13.3 mM for 5-(hydroxymethyl)furfural (mutant enzyme F412V/W561A, pH and temperature not specified in the publication) [Wehrmann 2020]; 18.8 mM for 5-(hydroxymethyl)furoic acid (mutant enzyme F412V/W561A, pH and temperature not specified in the publication) [Wehrmann 2020]
kcat in Pseudomonas putida: 22 s-1 for propionaldehyde (at pH 9.0 and 25°C) [Takeda 2013]; 24.8 s-1 for ethanol (at pH 9.0 and 25°C) [Takeda 2013]; 31.1 s-1 for acetaldehyde (at pH 9.0 and 25°C) [Takeda 2013]; 32.6 s-1 for 1-propanol (at pH 9.0 and 25°C) [Takeda 2013]; 24.9 s-1 for ethanol (in the presence of ethylamine, at pH 9.0 and 25°C) [Takeda 2014]; 32.6 s-1 for 1-propanol (in the presence of ethylamine, at pH 9.0 and 25°C) [Takeda 2014]; 56.6 s-1 for ethanol (in the presence of pentylamine, at pH 9.0 and 25°C) [Takeda 2014]; 73.1 s-1 for 1-propanol (in the presence of pentylamine, at pH 9.0 and 25°C) [Takeda 2014]; 1.2 s-1 for 5-(hydroxymethyl)furoic acid (mutant enzyme F412V/W561A, pH and temperature not specified in the publication) [Wehrmann 2020]; 4.1 s-1 for 5-formylfurfural (mutant enzyme F412V/W561A, pH and temperature not specified in the publication) [Wehrmann 2020]; 5 s-1 for ethanol (wild-type enzyme, pH and temperature not specified in the publication) [Wehrmann 2020]; 5.1 s-1 for ethanol (mutant enzyme F412V/W561A, pH and temperature not specified in the publication) [Wehrmann 2020]; 5.1 s-1 for 5-(hydroxymethyl)furfural (mutant enzyme F412V/W561A, pH and temperature not specified in the publication) [Wehrmann 2020]
kcat/KM in Pseudomonas putida: 5.4 mM-1 s-1 for acetaldehyde (at pH 9.0 and 25°C) [Takeda 2013]; 9.2 mM-1 s-1 for propionaldehyde (at pH 9.0 and 25°C) [Takeda 2013]; 75.8 mM-1 s-1 for 1-propanol (at pH 9.0 and 25°C) [Takeda 2013]; 118.1 mM-1 s-1 for ethanol (at pH 9.0 and 25°C) [Takeda 2013]; 73 mM-1 s-1 for 1-propanol (in the presence of ethylamine, at pH 9.0 and 25°C) [Takeda 2014]; 115 mM-1 s-1 for ethanol (in the presence of ethylamine, at pH 9.0 and 25°C) [Takeda 2014]; 209 mM-1 s-1 for 1-propanol (in the presence of pentylamine, at pH 9.0 and 25°C) [Takeda 2014]; 395 mM-1 s-1 for ethanol (in the presence of pentylamine, at pH 9.0 and 25°C) [Takeda 2014]; 0.06 mM-1 s-1 for 5-(hydroxymethyl)furoic acid (mutant enzyme F412V/W561A, pH and temperature not specified in the publication) [Wehrmann 2020]; 0.38 mM-1 s-1 for 5-(hydroxymethyl)furfural (mutant enzyme F412V/W561A, pH and temperature not specified in the publication) [Wehrmann 2020]; 0.6 mM-1 s-1 for ethanol (mutant enzyme F412V/W561A, pH and temperature not specified in the publication) [Wehrmann 2020]; 1.81 mM-1 s-1 for 5-formylfurfural (mutant enzyme F412V/W561A, pH and temperature not specified in the publication) [Wehrmann 2020]; 312 mM-1 s-1 for ethanol (wild-type enzyme, pH and temperature not specified in the publication) [Wehrmann 2020]
Specific activity in Pseudomonas putida: 0.12 µmol/min/mg (substrate: 5-(hydroxymethyl)furoic acid, mutant enzyme F412I/W561S, pH and temperature not specified in the publication) [Wehrmann 2020]; 0.35 µmol/min/mg (substrate: 5-(hydroxymethyl)furoic acid, mutant enzyme F412I/W561Q, pH and temperature not specified in the publication) [Wehrmann 2020]; 1.04 µmol/min/mg (substrate: 5-(hydroxymethyl)furoic acid, mutant enzyme F412V/W561A, pH and temperature not specified in the publication) [Wehrmann 2020]
Localisation in Pseudomonas putida: periplasm [Wehrmann 2020]
Variants in Pseudomonas putida: F412I/W561Q (wild-type enzyme shows no activity with 5-(hydroxymethyl)furfural, mutant enzyme shows low activity (0.35 U/mg)) [Wehrmann 2020]; F412I/W561S (wild-type enzyme shows no activity with 5-(hydroxymethyl)furfural, mutant enzyme shows low activity (0.12 U/mg)) [Wehrmann 2020]; F412V/W561A (wild-type enzyme shows no activity with 5-(hydroxymethyl)furfural, mutant enzyme shows activity (1.04 U/mg). The mutant enzyma slso The KM-value for ethanol is approximately 525fold higher than that the wild-type value, whereas the maximal velocity is unchanged. This suggests that the oxidative capability of the PedHF412V/W561A variant is unaffected by the amino acid changes, and only the substrate binding is modulated) [Wehrmann 2020]
pH optimum in Pseudomonas putida: 9 [Takeda 2013]
Cloning in Pseudomonas putida: expressed in Pichia pastoris strain KM-71H [Takeda 2013]
Purification in Pseudomonas putida: ammonium sulfate precipitation, phenyl-Toyopearl 650S column chromatography, and DEAE-Toyopearl 650S column chromatography [Takeda 2013]
Names used in Pseudomonas putida: PQQ-ADH [Takeda 2013, Takeda 2014]; pyrroloquinoline quinone dependent alcohol dehydrogenase [Takeda 2013]; pyrroloquinoline quinone-dependent quinoprotein alcohol dehydrogenase [Takeda 2014]; PedH [Wehrmann 2020]; pyrroloquinoline quinone (PQQ)-dependent alcohol dehydrogenase [Wehrmann 2020]

Protein in Acetobacter pasteurianus: adh (Q335W4) (AdhA fragment; strains KKP/584 and DSM 3509, gene adhA) [Trcek 2006]; studied in [Toyama 2004, Quintero 2009]; subsp lovaniensis [Kanchanarach 2010]; genes adhA, adhB, and adhS encoding the three subunis; genes adhA, adhB, and adhS encoding the three subunits [Yakushi 2010]; genes adhA, adhB, and adhS, encding subunits I , II, and III, respectively [Masud 2010]
Natural substrates and products in Acetobacter pasteurianus: the enzyme activity is correlated with resistance to acetic acid, due to lower enzyme activity in the organism, the growth of Acetobacter pasteurianus on high acetic acid concentrations is limited, overview [Trcek 2006]; by the defect of type III ADH in Acetobacter pasteurianus SKU1108, the strain turns out to grow even better than the wild strain in ethanol containing medium, where two NAD-dependent ADHs, present in only a small amount in the wild-type strain, are dramatically increased in the cytoplasm, concomitant to the increase of the key enzyme activities in TCA and glyoxylate cycles [Toyama 2004]; ethanol + ubiquinone -> acetaldehyde + ubiquinol [Kanchanarach 2010, Yakushi 2010, Masud 2010]; broad substrate specificity of PQQ-ADH [Yakushi 2010]
Substrates and products in Acetobacter pasteurianus: ethanol + 2,6-dichlorophenol indophenol -> acetaldehyde + reduced 2,6-dichlorophenol indophenol (with phenazine methosulfonate) [Trcek 2006]; the quinohemoprotein is able to oxidize alcohols, structure-function relationship, overview [Toyama 2004]; PQQ-ADH has a Q-1 reductase activity at acidic pH 4.0-5.0 [Yakushi 2010]
Cofactors in Acetobacter pasteurianus: pyrroloquinoline quinone [Trcek 2006, Yakushi 2010, Masud 2010]; heme c (type III ADH is a quinohemoprotein able to oxidize alcohols) [Toyama 2004]; pyrroloquinoline quinone (PQQ, type III ADH is a quinohemoprotein able to oxidize alcohols, PQQ binding structure and electron transfer reaction, overview) [Toyama 2004]; pyrroloquinoline quinone (dependent on) [Kanchanarach 2010]; heme c [Yakushi 2010]; heme [Masud 2010]
Activators (+) in Acetobacter pasteurianus: ethanol (ethanol does not affect the adhS gene expression but induces PQQ-ADH activity) [Masud 2010]
Specific activity in Acetobacter pasteurianus: 205 µmol/min/mg (purified enzyme) [Trcek 2006]
Function in Acetobacter pasteurianus: malfunction (mutant strains defective in the adhS gene of Acetobacter pasteurianus lose ADH activity because they produce only the subunit II but fail to produce the subunit I as well as the subunit III) [Yakushi 2010]; metabolism (ethanol is oxidized to acetic acid by a sequential action of PQQ-ADH and membrane-bound aldehyde dehydrogenase, EC 1.1.1.2, reducing ubiquinnone in the cytoplasmic membrane, overview. Model for the intramolecular electron transport of PQQ-ADH, overview) [Yakushi 2010]; metabolism (ethanol is oxidized to acetic acid by a sequential action of PQQ-ADH and membrane-bound aldehyde dehydrogenase, EC 1.1.1.2, reducing ubiquinone in the cytoplasmic membrane, overview. Model for the intramolecular electron transport of PQQ-ADH, overview) [Yakushi 2010]; metabolism (ethanol is oxidized to acetic acid by a sequential action of PQQ-ADH and membrane-bound aldehyde dehydrogenase, EC 1.1.1.2, reducing ubiquinone in the cytoplasmic membrane, overview. Model for the intramolecular electron transport of PQQ-ADH, overvoew) [Yakushi 2010]; physiological function (PQQ-ADH functions as the primary dehydrogenase in the ethanol oxidation respiratory chain. The PQQ-ADH has a central role in vinegar production by the organism. The subunit III seems to work as a molecular chaperone for folding and/or maturation of the subunit I) [Yakushi 2010]; Thr104 might be involved in molecular coupling with subunit I in order to construct active ADH complex, whereas 22 amino acid residues at C-terminal may be not necessary for PQQ-ADH activity [Masud 2010]
Expression in Acetobacter pasteurianus: ethanol does not affect the adhS gene expression but induces PQQ-ADH activity [Masud 2010]
Localisation in Acetobacter pasteurianus: membrane [Trcek 2006, Toyama 2004, Masud 2010]; membrane (ubiquinone-reacting subunit, i.e., the subunit II, is responsible for binding to the membrane) [Yakushi 2010]; the subunit III exists freely in the periplasmic space besides in the PQQ-ADH complex on the cytoplasmic membrane [Yakushi 2010]; the nucleotide sequence of adhS indicates that the 22 kDa protein is synthesized as a preprotein with NH2-terminal 28 amino acids probably acting as a signal sequence for secretion from cytoplasm to periplasm [Masud 2010]; soluble [Masud 2010]
Source tissue in Acetobacter pasteurianus: cell culture (the MSU10 strain shows higher acetic acid productivity in a medium containing 6% ethanol at 37°C than strain SKU1108, while the SKU1108 strain can accumulate more acetic acid in a medium supplemented with 4-5% ethanol at the same temperature. The fermentation ability at 37°C of these thermotolerant strains is superior to that of mesophilic strains IFO3191 and IFO3284 having weak growth and very delayed acetic acid production at 37°C even at 4% ethanol) [Kanchanarach 2010]; growth and tolerance to acetic acid and ethanol of thermotolerant strains at several conditions, overview [Kanchanarach 2010]
Variants in Acetobacter pasteurianus: A26V (random mutagenesis, the mutation has no effect on PQQ-ADH activity and ethanol oxidizing ability) [Masud 2010]; G55D (random mutagenesis, the mutation has no effect on PQQ-ADH activity and ethanol oxidizing ability) [Masud 2010]; L18Q (random mutagenesis, the mutation has no effect on PQQ-ADH activity and ethanol oxidizing ability) [Masud 2010]; random mutagenesis of adhS gene, complete loss of PQQ-ADH activity and ethanol oxidizing ability are observed in the mutants lacking of the 140 and 73 amino acid residues at the C-terminal, whereas the lack of 22 amino acid residues at the C-terminal affected neither the PQQ-ADH activity nor ethanol oxidizing ability [Masud 2010]; T104K (random mutagenesis, the mutation leads to complpete loss of ethanol oxidizing ability) [Masud 2010]; V107A (random mutagenesis, the mutation has no effect on PQQ-ADH activity and ethanol oxidizing ability) [Masud 2010]; V36I (random mutagenesis, the mutation has no effect on PQQ-ADH activity and ethanol oxidizing ability) [Masud 2010]; V54I (random mutagenesis, the mutation has no effect on PQQ-ADH activity and ethanol oxidizing ability) [Masud 2010]; V70A (random mutagenesis, the mutation has no effect on PQQ-ADH activity and ethanol oxidizing ability) [Masud 2010]
Subunits in Acetobacter pasteurianus: trimer (1 * 74000 + 1 * 44000 + 1 * 16000, SDS-PAGE) [Trcek 2006]; structure-function relationship, overview [Toyama 2004]; trimer (1 * 72000, subunit I, + 1 * 44000, subunit II, + 1 * 20000, subunit III, SDS-PAGE) [Yakushi 2010]; trimer (1 * 74000, subunit I, + 1 * 44000, subunit II, + 1 * 16000, subunit III, SDS-PAGE) [Yakushi 2010]; trimer (1 * 76000, subunit I, + 1 * 55000, subunit II, + 1 * 16000, subunit III, SDS-PAGE) [Yakushi 2010]
Molecular weight in Acetobacter pasteurianus: 16000 Da (1 * 74000 + 1 * 44000 + 1 * 16000, SDS-PAGE) [Trcek 2006]; 44000 Da (1 * 74000 + 1 * 44000 + 1 * 16000, SDS-PAGE) [Trcek 2006]; 74000 Da (1 * 74000 + 1 * 44000 + 1 * 16000, SDS-PAGE) [Trcek 2006]; 16000 Da (1 * 74000, subunit I, + 1 * 44000, subunit II, + 1 * 16000, subunit III, SDS-PAGE) [Yakushi 2010]; 16000 Da (1 * 76000, subunit I, + 1 * 55000, subunit II, + 1 * 16000, subunit III, SDS-PAGE) [Yakushi 2010]; 20000 Da (1 * 72000, subunit I, + 1 * 44000, subunit II, + 1 * 20000, subunit III, SDS-PAGE) [Yakushi 2010]; 44000 Da (1 * 72000, subunit I, + 1 * 44000, subunit II, + 1 * 20000, subunit III, SDS-PAGE) [Yakushi 2010]; 44000 Da (1 * 74000, subunit I, + 1 * 44000, subunit II, + 1 * 16000, subunit III, SDS-PAGE) [Yakushi 2010]; 55000 Da (1 * 76000, subunit I, + 1 * 55000, subunit II, + 1 * 16000, subunit III, SDS-PAGE) [Yakushi 2010]; 72000 Da (1 * 72000, subunit I, + 1 * 44000, subunit II, + 1 * 20000, subunit III, SDS-PAGE) [Yakushi 2010]; 74000 Da (1 * 74000, subunit I, + 1 * 44000, subunit II, + 1 * 16000, subunit III, SDS-PAGE) [Yakushi 2010]; 76000 Da (1 * 76000, subunit I, + 1 * 55000, subunit II, + 1 * 16000, subunit III, SDS-PAGE) [Yakushi 2010]
pH optimum in Acetobacter pasteurianus: 7 (assay at) [Trcek 2006]; 6 (assay at) [Kanchanarach 2010, Masud 2010]
pH range in Acetobacter pasteurianus: PQQ-ADH has ubiquinone reductase activity at acidic pH 4.0-5.0 [Yakushi 2010]
Temperature optimum in Acetobacter pasteurianus: 25 °C (assay at) [Kanchanarach 2010, Masud 2010]; 30 °C [Kanchanarach 2010]; 35 °C [Kanchanarach 2010]
Thermal stability in Acetobacter pasteurianus: ADHs from MSU10 and SKU1108 strains exhibit a higher resistance to ethanol and acetic acid than strain IFO3191 enzyme at elevated temperature [Kanchanarach 2010]; 45 °C (30 min, stable up to) [Kanchanarach 2010]
Organic solvents in Acetobacter pasteurianus: Ethanol (ADHs from MSU10 and SKU1108 strains exhibit a higher resistance to ethanol and acetic acid than strain IFO3191 enzyme at elevated temperature) [Kanchanarach 2010]; Ethanol (ADHs from MSU10 and SKU1108 strains exhibit a higher resistance to ethanol and acetic acid than strain IFO3191 enzyme at elevated temperature, the ADH from strain IFO3191 loses all the activity at 40°C at 22% ethanol) [Kanchanarach 2010]; Ethanol (ADHs from MSU10 and SKU1108 strains exhibit a higher resistance to ethanol and acetic acid than strain IFO3191 enzyme at elevated temperature, the ADH from strain MSU10 shows 43% remaining activity at 40°C at 22% ethanol) [Kanchanarach 2010]; Ethanol (ADHs from MSU10 and SKU1108 strains exhibit a higher resistance to ethanol and acetic acid than strain IFO3191 enzyme at elevated temperature, the ADH from strain SKU1108 shows 29% reamining activity at 40°C at 22% ethanol) [Kanchanarach 2010]
Cloning in Acetobacter pasteurianus: gene adhA, DNA and amino acid sequence determination and analysis, sequence comparisons [Trcek 2006]; sequence comparisons, phylogenetic tree [Toyama 2004]; gene adhS, sequence determination and analysis, encoding quinoprotein alcohol dehydrogenase subunit III [Masud 2010]
Purification in Acetobacter pasteurianus: native enzyme from strain KKP/584, by anion exchange and hydroxylapatite chromatography [Trcek 2006]
Application in Acetobacter pasteurianus: analysis (adhA expression is related to the ability to oxidize and grow on ethanol. Differential expression of pyrroloquinoline quinonealcohol dehydrogenase could be a marker to analyse both growth and oxidation ability in some acetic acid bacteria, especially those of the genus Acetobacter) [Quintero 2009]; applications of PQQ-ADH in bioelectrocatalyst for biosensors and biofuel cells, amperometric determination of ethanol is a potential application for the PQQ-ADH electrode, overview [Yakushi 2010]
Names used in Acetobacter pasteurianus: AdhA [Trcek 2006]; PQQ-dependent ADH [Trcek 2006]; quinohemoprotein alcohol dehydrogenase [Toyama 2004]; PQQalcohol dehydrogenase [Quintero 2009]; pyrroloquinoline quinonealcohol dehydrogenase [Quintero 2009]; quinoprotein alcohol dehydrogenase [Kanchanarach 2010, Masud 2010]; PQQ-ADH [Yakushi 2010, Masud 2010]; pyrroquinoline quinone-dependent alcohol dehydrogenase [Yakushi 2010]

Protein in Komagataeibacter xylinus: studied in [Chavez-Pacheco 2010]; genes adhA and adhB, encoding the two subunits [Yakushi 2010]
Natural substrates and products in Komagataeibacter xylinus: ethanol + ubiquinone -> acetaldehyde + ubiquinol [Yakushi 2010]; broad substrate specificity of PQQ-ADH [Yakushi 2010]
Substrates and products in Komagataeibacter xylinus: acetaldehyde + 2,6-dichlorophenolindophenol -> ? (42% activity compared to n-butanol. The enzyme also oxidizes aldehydes, however the affinity for alcohols is at least twice as high) [Chavez-Pacheco 2010]; acetaldehyde + ferricyanide -> ? (13% activity compared to n-butanol. The enzyme also oxidizes aldehydes, however the affinity for alcohols is at least twice as high) [Chavez-Pacheco 2010]; allylic alcohol + 2,6-dichlorophenolindophenol -> ? (91% activity compared to n-butanol) [Chavez-Pacheco 2010]; allylic alcohol + ferricyanide -> ? (96% activity compared to n-butanol) [Chavez-Pacheco 2010]; ethanol + 2,6-dichlorophenolindophenol -> acetaldehyde + reduced 2,6-dichlorophenolindophenol (88% activity compared to n-butanol) [Chavez-Pacheco 2010]; ethanol + ferricyanide -> acetaldehyde + ferrocyanide (91% activity compared to n-butanol) [Chavez-Pacheco 2010]; ethanol + phenazine methosulfate + 2,6-dichlorophenolindophenol -> ? [Chavez-Pacheco 2010]; ethanol + ubiquinone-1 -> acetaldehyde + ubiquinol-1 (the ADH complex shows a high affinity for ubiquinone-1 with ethanol as cosubstrate) [Chavez-Pacheco 2010]; formaldehyde + 2,6-dichlorophenolindophenol -> ? (38% activity compared to n-butanol. The enzyme also oxidizes aldehydes, however the affinity for alcohols is at least twice as high) [Chavez-Pacheco 2010]; formaldehyde + ferricyanide -> ? (34% activity compared to n-butanol. The enzyme also oxidizes aldehydes, however the affinity for alcohols is at least twice as high) [Chavez-Pacheco 2010]; glutaraldehyde + 2,6-dichlorophenolindophenol -> ? (18% activity compared to n-butanol. The enzyme also oxidizes aldehydes, however the affinity for alcohols is at least twice as high) [Chavez-Pacheco 2010]; glutaraldehyde + ferricyanide -> ? (8% activity compared to n-butanol. The enzyme also oxidizes aldehydes, however the affinity for alcohols is at least twice as high) [Chavez-Pacheco 2010]; purified ADH oxidizes primary alcohols (C2-C6) but not methanol [Chavez-Pacheco 2010]; n-butanol + 2,6-dichlorophenolindophenol -> n-butanal + reduced 2,6-dichlorophenolindophenol (100% activity) [Chavez-Pacheco 2010]; n-propanol + ferricyanide -> n-propanal + ferrocyanide (98% activity compared to n-butanol) [Chavez-Pacheco 2010]; n-propanol + oxidized 2,6-dichlorophenolindophenol -> n-propanal + reduced 2,6-dichlorophenolindophenol (96% activity compared to n-butanol) [Chavez-Pacheco 2010]; propionaldehyde + 2,6-dichlorophenolindophenol -> ? (33% activity compared to n-butanol. The enzyme also oxidizes aldehydes, however the affinity for alcohols is at least twice as high) [Chavez-Pacheco 2010]
Substrates and products in Komagataeibacter xylinus: propionaldehyde + ferricyanide -> ? (24% activity compared to n-butanol. The enzyme also oxidizes aldehydes, however the affinity for alcohols is at least twice as high) [Chavez-Pacheco 2010]
Cofactors in Komagataeibacter xylinus: cytochrome c (the enzyme contains 4 cytochromes c per enzyme) [Chavez-Pacheco 2010]; heme (the quinohaemoprotein alcohol dehydrogenase contains heme C in both subunits, the ADH complex of contains 18 nmol of heme C per mg of protein (ratio of 3.6 mol of heme C per mol of enzyme)) [Chavez-Pacheco 2010]; pyrroloquinoline quinone (the ADH complex contains one mol of pyrroloquinoline quinone) [Chavez-Pacheco 2010]; pyrroloquinoline quinone (one pyrroloquinoline quinone is associated with one molecule of the purified ADH complex) [Chavez-Pacheco 2010]; pyrroloquinoline quinone [Yakushi 2010]
Inhibitors (-) in Komagataeibacter xylinus: antimycin A (powerful inhibitor of the purified ADH complex, most likely acting at the ubiquinone acceptor site in subunit II) [Chavez-Pacheco 2010]; Myxothiazol (powerful inhibitor of the purified ADH complex, most likely acting at the ubiquinone acceptor site in subunit II) [Chavez-Pacheco 2010]
KM in Komagataeibacter xylinus: 0.047 mM for ubiquinone-1 (using ethanol as cosubstrate, pH and temperature not specified in the publication) [Chavez-Pacheco 2010]; 0.36 mM for n-butanol (using 2,6-dichlorophenolindophenol as cosubstrate, pH 6.5, temperature not specified in the publication) [Chavez-Pacheco 2010]; 0.43 mM for allylic alcohol (using 2,6-dichlorophenolindophenol as cosubstrate, pH 6.5, temperature not specified in the publication) [Chavez-Pacheco 2010]; 0.66 mM for ethanol (using 2,6-dichlorophenolindophenol as cosubstrate, pH 6.5, temperature not specified in the publication) [Chavez-Pacheco 2010]; 6.9 mM for acetaldehyde (using 2,6-dichlorophenolindophenol as cosubstrate, pH 6.5, temperature not specified in the publication) [Chavez-Pacheco 2010]
kcat in Komagataeibacter xylinus: 30.8 s-1 for acetaldehyde (using 2,6-dichlorophenolindophenol as cosubstrate, pH 6.5, temperature not specified in the publication) [Chavez-Pacheco 2010]; 52.3 s-1 for n-butanol (using 2,6-dichlorophenolindophenol as cosubstrate, pH 6.5, temperature not specified in the publication) [Chavez-Pacheco 2010]; 67.5 s-1 for allylic alcohol (using 2,6-dichlorophenolindophenol as cosubstrate, pH 6.5, temperature not specified in the publication) [Chavez-Pacheco 2010]; 71 s-1 for ethanol (using 2,6-dichlorophenolindophenol as cosubstrate, pH 6.5, temperature not specified in the publication) [Chavez-Pacheco 2010]; 76.3 s-1 for ubiquinone-1 (using ethanol as cosubstrate, pH and temperature not specified in the publication) [Chavez-Pacheco 2010]
kcat/KM in Komagataeibacter xylinus: 108 mM-1 s-1 for ethanol (using 2,6-dichlorophenolindophenol as cosubstrate, pH 6.5, temperature not specified in the publication) [Chavez-Pacheco 2010]; 145 mM-1 s-1 for n-butanol (using 2,6-dichlorophenolindophenol as cosubstrate, pH 6.5, temperature not specified in the publication) [Chavez-Pacheco 2010]; 157 mM-1 s-1 for allylic alcohol (using 2,6-dichlorophenolindophenol as cosubstrate, pH 6.5, temperature not specified in the publication) [Chavez-Pacheco 2010]; 162 mM-1 s-1 for ubiquinone-1 (using ethanol as cosubstrate, pH and temperature not specified in the publication) [Chavez-Pacheco 2010]; 446 mM-1 s-1 for acetaldehyde (using 2,6-dichlorophenolindophenol as cosubstrate, pH 6.5, temperature not specified in the publication) [Chavez-Pacheco 2010]
Function in Komagataeibacter xylinus: metabolism (ethanol is oxidized to acetic acid by a sequential action of PQQ-ADH and membrane-bound aldehyde dehydrogenase, EC 1.1.1.2, reducing ubiquinone in the cytoplasmic membrane, overview) [Yakushi 2010]; physiological function (PQQ-ADH functions as the primary dehydrogenase in the ethanol oxidation respiratory chain. The PQQ-ADH has a central role in vinegar production by the organism) [Yakushi 2010]
Localisation in Komagataeibacter xylinus: membrane [Chavez-Pacheco 2010]
Subunits in Komagataeibacter xylinus: heterodimer (1 * 68000 + 1 * 41000, SDS-PAGE) [Chavez-Pacheco 2010]; dimer (1 * 71000, subunit I, + 1 * 44000, subunit II, SDS-PAGE) [Yakushi 2010]
Molecular weight in Komagataeibacter xylinus: 41000 Da (1 * 68000 + 1 * 41000, SDS-PAGE) [Chavez-Pacheco 2010]; 68000 Da (1 * 68000 + 1 * 41000, SDS-PAGE) [Chavez-Pacheco 2010]; 119000 Da (gel filtration) [Chavez-Pacheco 2010]; 44000 Da (1 * 71000, subunit I, + 1 * 44000, subunit II, SDS-PAGE) [Yakushi 2010]; 71000 Da (1 * 71000, subunit I, + 1 * 44000, subunit II, SDS-PAGE) [Yakushi 2010]
pH optimum in Komagataeibacter xylinus: 5.5 (activity responses to pH are sharp, showing two distinct optimal pH values (pH 5.5 and 6.5) depending on the electron acceptor used (optimum pH 5.5 with ferricyanide as electron acceptor)) [Chavez-Pacheco 2010]; 6.5 (activity responses to pH are sharp, showing two distinct optimal pH values (pH 5.5 and 6.5) depending on the electron acceptor used (optimum pH 6.5 when phenazine methosulfate plus 2,6-dichlorophenolindophenol are used as electron acceptors)) [Chavez-Pacheco 2010]
pI in Komagataeibacter xylinus: 5.7 (isoelectric focusing) [Chavez-Pacheco 2010]
Storage in Komagataeibacter xylinus: 4°C, purified enzyme in 10 mM potassium phosphate buffer containing 0.1% (v/v) Triton X-100, 30 days, no appreciable loss of activity [Chavez-Pacheco 2010]
Purification in Komagataeibacter xylinus: QAE-Toyopearl 550C column chromatography, DEAE-Toyopearl 650 M column chromatography, HA-Ultrogel column chromatography, and Sephacryl-S200 gel filtration [Chavez-Pacheco 2010]
Application in Komagataeibacter xylinus: applications of PQQ-ADH in bioelectrocatalyst for biosensors and biofuel cells, amperometric determination of ethanol is a potential application for the PQQ-ADH electrode, overview [Yakushi 2010]
Names used in Komagataeibacter xylinus: ADH [Chavez-Pacheco 2010]; quinohemoprotein alcohol dehydrogenase [Chavez-Pacheco 2010]; PQQ-ADH [Yakushi 2010]; pyrroquinoline quinone-dependent alcohol dehydrogenase [Yakushi 2010]

References:
[Trcek 2006] Trcek, J.; Toyama, H.; Czuba, J.; Misiewicz, A.; Matsushita, K. Correlation between acetic acid resistance and characteristics of PQQ-dependent ADH in acetic acid bacteria (2006), Appl. Microbiol. Biotechnol., 70, 366-373.
[Toyama 2004] Toyama, H.; Mathews, F.S.; Adachi, O.; Matsushita, K. Quinohemoprotein alcohol dehydrogenases: structure, function, and physiology (2004), Arch. Biochem. Biophys., 428, 10-21.
[Quintero 2009] Quintero, Y.; Poblet, M.; Guillamon, J.M.; Mas, A. Quantification of the expression of reference and alcohol dehydrogenase genes of some acetic acid bacteria in different growth conditions (2009), J. Appl. Microbiol., 106, 666-674.
[Chavez-Pacheco 2010] Chavez-Pacheco, J.L.; Contreras-Zentella, M.; Membrillo-Hernandez, J.; Arreguin-Espinoza, R.; Mendoza-Hernandez, G.; Gomez-Manzo, S.; Escamilla, J.E. The quinohaemoprotein alcohol dehydrogenase from Gluconacetobacter xylinus: molecular and catalytic properties (2010), Arch. Microbiol., 192, 703-713.
[Kanchanarach 2010] Kanchanarach, W.; Theeragool, G.; Yakushi, T.; Toyama, H.; Adachi, O.; Matsushita, K. Characterization of thermotolerant Acetobacter pasteurianus strains and their quinoprotein alcohol dehydrogenases (2010), Appl. Microbiol. Biotechnol., 85, 741-751.
[Yakushi 2010] Yakushi, T.; Matsushita, K. Alcohol dehydrogenase of acetic acid bacteria: structure, mode of action, and applications in biotechnology (2010), Appl. Microbiol. Biotechnol., 86, 1257-1265.
[Masud 2010] Masud, U.; Matsushita, K.; Theeragool, G. Cloning and functional analysis of adhS gene encoding quinoprotein alcohol dehydrogenase subunit III from Acetobacter pasteurianus SKU1108 (2010), Int. J. Food Microbiol., 138, 39-49.
[Takeda 2013] Takeda, K.; Matsumura, H.; Ishida, T.; Samejima, M.; Igarashi, K.; Nakamura, N.; Ohno, H. The two-step electrochemical oxidation of alcohols using a novel recombinant PQQ alcohol dehydrogenase as a catalyst for a bioanode (2013), Bioelectrochemistry, 94, 75-78.
[Takeda 2014] Takeda, K.; Ishida, T.; Igarashi, K.; Samejima, M.; Nakamura, N.; Ohno, H. Effect of amines as activators on the alcohol-oxidizing activity of pyrroloquinoline quinone-dependent quinoprotein alcohol dehydrogenase (2014), Biosci. Biotechnol. Biochem., 78, 1195-1198.
[Wehrmann 2020] Wehrmann, M.; Elsayed, E.; Köbbing, S.; Bendz, L.; Lepak, A.; Schwabe, J.; Wierckx, N.; Bange, G.; Klebensberger, J. Engineered PQQ-dependent alcohol dehydrogenase for the oxidation of 5-(hydroxymethyl)furoic acid (2020), ACS Catal., 10, 7836-7842 .